Relations of Homo sapiens B3GAT3 in Recon X, through Pathway Commons
Pathway Commons derived these pairs by rule from the database's reactions. Any PMIDs belong to those reactions, and may not test the pair.

B3GAT3 catalyses a step that follows the step catalysed by B3GALT6 [PMID 9506957, 10783264, 11551958, 12512856, 12522689].
B3GAT3 catalyses a step that precedes the step catalysed by CSGALNACT1 [PMID 9506957, 10783264, 11788602, 12163485, 12446672, 12512856 and 1 more]; CSGALNACT2 [PMID 9506957, 10783264, 11788602, 12163485, 12446672, 12512856 and 1 more]; ENTPD4 [PMID 9506957, 9556635, 10393803, 10783264, 10858452, 12512856 and 1 more]; EXTL3 [PMID 9450183, 9473480, 9479495, 9506957, 10318803, 10783264 and 4 more].
B3GAT3 controls consumption of UDP-alpha-D-glucuronate(3-) [PMID 9506957, 10783264, 10842173, 12512856, 12522689, 14993226 and 1 more].
B3GAT3 controls production of UDP(3-) [PMID 9506957, 10783264, 10842173, 12512856, 12522689, 14993226].